Pathway: protoporphyrin-IX biosynthesis
Organism: Thermomicrobium roseum (strain ATCC 27502 / DSM 5159 / P-2)

Class: Porphyrin-containing compound metabolism

Sub-pathway: 5-aminolevulinate from L-glutamyl-tRNA(Glu)
Step 1 of 2: Glutamyl-tRNA reductase, gene hemA (trd_1122), UniProt B9L0Q1, EC 1.2.1.70
  (S)-4-amino-5-oxopentanoate + tRNA(Glu) + NADP(+) = L-glutamyl-tRNA(Glu) + NADPH + H(+) [RHEA:12344]
  Evidence for the pathway: by sequence model
Step 2 of 2: Glutamate-1-semialdehyde 2,1-aminomutase, gene hemL (trd_1123), UniProt B9L0Q2, EC 5.4.3.8
  (S)-4-amino-5-oxopentanoate = 5-aminolevulinate [RHEA:14265]
  Cofactors: pyridoxal 5'-phosphate
  Location: Cytoplasm
  Evidence for the pathway: by sequence model
